Estrogen regulates MAPK signaling pathway of osteoclasts
Proteomic Analysis of Estrogen-Mediated Signal Transduction in Osteoclasts Formation. Qi Xiong, et al. Biomed Res Int. 2015;2015:596789. PMC4450280, F6

Estrogen regulates MAPK signaling pathway of osteoclasts. Grey boxes indicate proteins not identified in our study; green boxes indicate downregulated proteins; red boxes indicate upregulated proteins.

Text mining of the figure suggests these Homo sapiens genes: CASP1, CASP2, CASP3, CASP6, CASP7, STK3, IL1R2, CASP8, CASP9, MAPK10, MAP4K4, MAP2K4, MAP3K1, JUN, MAPK8, RAC2, PAK1, RAC1, PAK2, CDC42
